Compound: 5-Hydroxykynurenine
KEGG compound C05651
Also called: 5-Hydroxy-L-kynurenine

Properties:
* Formula: C10H12N2O4
* Exact mass: 224.0797
* Mol weight: 224.21

Reactions:
* 5-Hydroxykynurenamine + CO2 <=> 5-Hydroxykynurenine (R04909, EC 4.1.1.28)
* 5-Hydroxy-N-formylkynurenine + H2O <=> 5-Hydroxykynurenine + Formate (R04911, EC 3.5.1.9)
* 5-Hydroxykynurenine + 2-Oxo acid <=> 4-(2-Amino-5-hydroxyphenyl)-2,4-dioxobutanoate + Amino acid (R04913, EC 2.6.1.-)

Pathways:
* Tryptophan metabolism (map00380)
* Metabolic pathways (map01100)

Cross-references:
* PubChem: 7962
* ChEBI: 36408
* J-GLOBAL: J2.756.656A
